# FOXK2 (forkhead box K2)

Organism: Homo sapiens
Source: PhosphoSitePlus regulatory sites

Modified sites with a known effect (2):
- S373 phosphorylation: SSRSAPAsPNHAGVL | function: protein stabilization | process: apoptosis, altered; transcription, altered | PMID 20810654
- S428 phosphorylation: FAQSAPGsPLSSQPV | function: protein stabilization | process: apoptosis, altered; transcription, altered | PMID 20810654

Protein type: DNA-binding; Transcription factor
UniProt: Q01167
